Pathway figure: HPLC-MS/MS Analyses Show That the Near-Starchless aps1 and pgm Leaves Accumulate Wild Type Levels of ADPglucose: Further Evidence for the Occurrence of Important ADPglucose Biosynthetic Pathway(s) Alternative to the pPGI-pPGM-AGP Pathway
Paper: HPLC-MS/MS Analyses Show That the Near-Starchless aps1 and pgm Leaves Accumulate Wild Type Levels of ADPglucose: Further Evidence for the Occurrence of Important ADPglucose Biosynthetic Pathway(s) Alternative to the pPGI-pPGM-AGP Pathway. Abdellatif Bahaji, et al. PLoS One. 2014;9(8):e104997. PMC4136846, Figure 1

Caption: (A) The classic model of starch biosynthesis according to which (a) the starch biosynthetic process takes place exclusively in the chloroplast, segregated from the sucrose biosynthetic process taking place in the cytosol, and (b) AGP exclusively catalyzes the synthesis of ADPG. (B) Suggested “additional/alternative” model of starch biosynthesis wherein (a) ADPG is produced in the cytosol by enzyme(s) such as SuSy and then is transported to the chloroplast by the action of an ADPG translocator, and (b) pPGM and AGP play an important role in the scavenging of glucose units derived from starch breakdown. Starch to glucose conversion would involve the coordinated actions of amylases, isoamylase and disproportionating enzyme –. According to this interpretation of transitory starch biosynthesis starch accumulation in leaves is the result of the balance between de novo starch synthesis from ADPG entering the chloroplast and breakdown, and the efficiency by which starch breakdown products are recycled back to starch by means of pPGM and AGP. Thus, this view predicts that the recovery towards starch biosynthesis of the glucose units derived from the starch breakdown will be deficient in pPGM and AGP mutants, resulting in a parallel decline of starch accumulation and enhancement of soluble sugars content since starch breakdown derived products (especially glucose) will leak out the chloroplast through the very active glucose translocator . The enzyme activities involved are numbered as follows: 1, 1′, fructose-1,6-bisphosphate aldolase; 2, 2′, fructose 1,6-bisphosphatase; 3, PPi:fructose-6-phosphate phosphotransferase; 4, 4′, PGI; 5, 5′, PGM; 6, UDPG pyrophosphorylase; 7, sucrose phosphate synthase; 8, sucrose-phosphate-phosphatase; 9, AGP; 10, SS; 11, starch phosphorylase; 12, SuSy; 13, plastidial hexokinase , . FBP: fructose bis-phosphate; UDPG: UDP-glucose.
